# chitin biosynthesis protein CHS5
KEGG ortholog K19877
Symbol: CHS5

Functional classification
* KEGG Orthology (KO) > Brite Hierarchies > Protein families: genetic information processing > Membrane trafficking
* Membrane trafficking > Exocytosis > Others > Exomer complex

Genes in model organisms
* Saccharomyces cerevisiae (budding yeast): CHS5
* Schizosaccharomyces pombe (fission yeast): cfr1

References
* Sanchatjate S and Schekman R. Chs5/6 complex: a multiprotein complex that interacts with and conveys chitin synthase III from the trans-Golgi network to the cell surface. Mol Biol Cell 17:4157-66 (2006) doi:10.1091/mbc.E06-03-0210
